Curated chemical-gene interactions, Comparative Toxicogenomics Database
Organism: Mus musculus

The compound results in increased activity of protein:
- Casp3 (PMID 19818741)

Interactions in context:
- the compound binds to and results in increased activity of NR1I2 protein (PMID 21115097)
- the compound inhibits the reaction [Bucladesine results in increased expression of STAR mRNA] (PMID 10993823)
- the compound inhibits the reaction [Bucladesine results in increased expression of STAR protein] (PMID 10993823)

Compound: alpha-hexachlorocyclohexane (MeSH C040534)
